Pathway figure: Role of serotonin in hematopoiesis
Paper: The Role of Serotonin beyond the Central Nervous System during Embryogenesis. Junhua Lv, et al. Front Cell Neurosci. 2017;11:74. PMC5346549, F2
Text mining of the figure suggests these Homo sapiens genes: AKT2, BCL2L11, AKT1, AKT3, PSMA7, FASLG, FOXO1

Caption: Role of serotonin in hematopoiesis. In zebrafish and mouse embryos, serotonin has been demonstrated to control the development of hematopoietic stem and progenitor cells (HSPCs), but through different mechanisms. In zebrafish, stresses, such as hypoxia, can induce the release of serotonin from serotonergic neurons in the central nervous system (CNS); through the receptor(s) on hypothalamus, serotonin can activate the hypothalamic-pituitary-adrenal/interregnal (HPA/I) axis to promote the production of glucocorticoid in the aorta-gonad-mesonephros (AGM) and accelerate the formation of HSPCs. In contrast, in the AGM of mouse embryos, serotonin can be directly produced by the endothelial cells to maintain the survival of HSPCs. This process is regulated, through serotonin receptors expressed on HSPCs, by inhibiting the pro-apoptotic pathway mediated by the AKT-Foxo1 signaling. In humans, serotonin can also promote the expansion of umbilical cord blood CD34+ cells in vitro and ex vivo.
